ncaph (ZFIN:ZDB-GENE-070112-652)
Organism: Danio rerio
Type: Gene Ontology causal activity model

Annotated activities:
- ncaph acts causally upstream of or within mitotic sister chromatid segregation [genetic interaction: PMID 19586528]
Other statements:
- ncaph (part of condensin complex) [sequence similarity: PMID 19586528]